rubber biosynthesis in an organism that the file does not name
Subsystem of OptFlux repository model iCyp752, a genome-scale metabolic model of an organism that the file does not name. It holds 1 reaction and 1 gene.
The model file names no subsystems; reactions are grouped by the subsystem or pathway that their identifiers have in BiGG, VMH, KEGG or MetaCyc, so a group may be only a fragment of its pathway.

- Isopentenyldiphosphate + Farnesyldiphosphate => PPi + trans,trans,cis-Geranylgeranyl diphosphate in the cytosol. Farnesyl diphosphate:Isopentenyl diphosphate farnesyl transferase (EC 2.5.1.31), encoded by PCC8801_0128.